Drug: Liquid paraffin and polyethylene resin
KEGG drug D09218
Also called: Plastibase (TN)

Properties:
* Component: Liquid paraffin, Polyethylene resin

Efficacy:
* Pharmaceutic aid (ointment base)

Classification:
* Therapeutic category of drugs in Japan > 7  Agents not mainly for therapeutic purpose > 71  Dispensing medicines > 712  Ointment bases > 7129  Others

Comment:
* Therapeutic category: 7129
* Product: D09218<JP>

Cross-references:
* PubChem: 96025898
